Reaction: UDP + devancoaminyl-vancomycin = UDP-alpha-D-glucose + vancomycin aglycone
Mass and charge balanced.
Compounds:
- UDP (MNXM1102128; chebi:58223), C9H11N2O12P2, charge -3, SMILES O=C1C=CN([C@@H]2O[C@H](COP(=O)([O-])OP(=O)([O-])[O-])[C@@H](O)[C@H]2O)C(=O)N1
- devancoaminyl-vancomycin (MNXM1368151; chebi:75953), C59H62Cl2N8O22, charge 0, SMILES C[NH2+][C@H](CC(C)C)C(=O)N[C@H]1C(=O)N[C@@H](CC(N)=O)C(=O)N[C@H]2C(=O)N[C@H]3C(=O)N[C@H](C(=O)N[C@H](C(=O)[O-])C4=C(C(O)=CC(O)=C4)C4=CC3=CC=C4O)[C@H](O)C3=CC=C(OC4=C(O[C@@H]5O[C@H](CO)[C@@H](O)[C@H](O)[C@H]5O)C(=CC2=C4)OC2=C(Cl)C=C(C=C2)[C@H]1O)C(Cl)=C3
- UDP-alpha-D-glucose (MNXM1364019; chebi:58885), C15H22N2O17P2, charge -2, SMILES O=C1C=CN([C@@H]2O[C@H](COP(=O)([O-])OP(=O)([O-])O[C@H]3O[C@H](CO)[C@@H](O)[C@H](O)[C@H]3O)[C@@H](O)[C@H]2O)C(=O)N1
- vancomycin aglycone (MNXM728831; chebi:77981), C53H51Cl2N8O17, charge -1, SMILES C[NH2+][C@H](CC(C)C)C(=O)N[C@H]1C(=O)N[C@@H](CC(N)=O)C(=O)N[C@H]2C(=O)N[C@H]3C(=O)N[C@H](C(=O)N[C@H](C(=O)[O-])C4=C(C(O)=CC(O)=C4)C4=CC3=CC=C4O)[C@H](O)C3=CC=C(OC4=CC2=CC(=C4[O-])OC2=C(Cl)C=C(C=C2)[C@H]1O)C(Cl)=C3

The same reaction in each source database:
- KEGG: UDP-glucose + Vancomycin aglycone <=> UDP + Desvancosaminyl-vancomycin
- Rhea: vancomycin aglycone + UDP-alpha-D-glucose = devancoaminyl-vancomycin + UDP

Names: UDP-alpha-D-glucose:vancomycin aglycone 48-O-beta-glucosyltransferase; vancomycin aglycone glucosyltransferase
EC numbers: 2.4.1.310 (vancomycin aglycone glucosyltransferase)
Source identifiers: KEGG R10594, Rhea 38587
MetaNetX MNXR197598
